Glycine biosynthesis in Xanthomonas campestris pv. campestris (strain B100)

Class: Amino-acid biosynthesis

Sub-pathway: glycine from L-serine
Step 1 of 1: Serine hydroxymethyltransferase, gene glyA (xcc-b100_3667), UniProt B0RVE1, EC 2.1.2.1
  (6R)-5,10-methylene-5,6,7,8-tetrahydrofolate + glycine + H2O = (6S)-5,6,7,8-tetrahydrofolate + L-serine [RHEA:15481]
  Cofactors: pyridoxal 5'-phosphate
  Location: Cytoplasm
  Evidence for the pathway: by sequence model
